H2BC3: pathway-derived functional interactions
Reactome functional interaction network. Organism: Homo sapiens.

- H2BC3 is acted on by [catalysis] ATF2.
- H2BC3 is functionally linked, without direction, to [same complex, shared input] CDC73, CTR9, LEO1, PAF1, RNF20, RNF40, RPS27A, RTF1, SKIC8, UBA52, UBB, UBC, UBE2A, UBE2B, WAC.